Lhx9 (MGI:MGI:1316721)
GO-CAM causal activity model. Organism: Mus musculus.

Annotated activities:
- Lhx9 acts causally upstream of or within cell population proliferation (occurs in gonad) [mutant phenotype: PMID 10706291]
- Lhx9 acts causally upstream of or within female gonad development [mutant phenotype: PMID 10706291]
- Lhx9 acts causally upstream of or within male gonad development [mutant phenotype: PMID 10706291]
- Lhx9 acts causally upstream of or within gonad morphogenesis [mutant phenotype: PMID 10706291]
- Lhx9 has protein binding; input Ssbp2 [physical interaction: PMID 11591653]